# L-asparaginase (gene ASRGL1, UniProt Q32LE5, BMDBP00565)

Organism: Bos taurus
Type: enzyme
EC: 3.4.19.5, 3.5.1.1
General function: Amino acid transport and metabolism
Specific function: Has both L-asparaginase and beta-aspartyl peptidase activity. May be involved in the production of L-aspartate, which can act as an excitatory neurotransmitter in some brain regions. Is highly active with L-Asp beta-methyl ester. Besides, has catalytic activity toward beta-aspartyl dipeptides and their methyl esters, including beta-L-Asp-L-Phe, beta-L-Asp-L-Phe methyl ester (aspartame), beta-L-Asp-L-Ala, beta-L-Asp-L-Leu and beta-L-Asp-L-Lys. Does not have aspartylglucosaminidase activity and is inactive toward GlcNAc-L-Asn. Likewise, has no activity toward glutamine.

## Associated metabolites
L-Asparagine; L-Aspartic acid

## Pathways
Ammonia Recycling (SMP0087177); Aspartate Metabolism (SMP0087165)